Curated chemical-gene interactions, Comparative Toxicogenomics Database
Organism: Danio rerio

Effects on cell and tissue processes:
- [Nifedipine co-treated with the compound] inhibits the reaction [[betulin affects calcium ion import] which results in decreased import of Calcium], in Testis (PMID 33722738)

Compound: Flunarizine (MeSH D005444)
